Possible Homo sapiens genes, matched automatically to the figure's text: JAK2, MTOR, CIP2A, MIR375

Caption: On the left part of the figure, the activated JAK2-dependent tyrosine phosphorylation of STAT5a is also depicted. Constitutive signaling by JAK2V617F promotes phosphorylation of STAT5 at the key Y694 residues; activated STAT5 monomers dimerize and translocate to the nucleus functioning as transcription factor for target genes. Ruxolitinib causes de-phosphorylation of Y694 on STAT5a, but leaves untouched the S731 and S193 residues of STAT5b that are essential for full activity of STAT5. STAT5b serine residues are targeted by PI3K/mTOR inhibitors. Cells with the JAK2V617F mutation express abnormally increased levels of the phosphatase 2A (PP2A) inhibitor CIP2A, that resulted down-regulated by PI3K/mTOR inhibitors via a microcircuit that includes SNAI1 and miR375. The JAK2/PI3K-pathway cross-talk described in this work, converging on unique phosphorylation targets on STAT5, contributes to the understanding of the pathophysiology of MPN and offers the rationale for combination therapies centered on a more effective inhibition of activated STAT5.
Paper: Inhibitors of the PI3K/mTOR pathway prevent STAT5 phosphorylation in JAK2V617F mutated cells through PP2A/CIP2A axis. Niccolò Bartalucci, et al. Oncotarget. 2017 Nov 14;8(57):96710-96724. PMC5722516, F7
Pathway figure: Inhibitors of the PI3K/mTOR pathway prevent STAT5 phosphorylation in JAK2V617F mutated cells through PP2A/CIP2A axis
